CEP78-DCAF1-DYRK2-UBR5 complex
Homo sapiens, CORUM

Synonyms: CEP78-EDD1-DYRK2-DDB1(VPRBP) complex
Functions: centrosome; cilium assembly; ubiquitin protein ligase activity
Disease: The interaction of CEP78 with DCAF1 (DDB1, VPRBP), as well as centrosomal recruitment of CEP78 is dramatically reduced by the disease-causing CEP78-L150S mutation..
Cell line: in 293T cells
Purification: coimmunoprecipitation
Reference: PMID 34259627

Subunits (4):
- UBR5 (ubiquitin protein ligase E3 component n-recognin 5): E3 ubiquitin-protein ligase UBR5
- DYRK2 (dual specificity tyrosine phosphorylation regulated kinase 2): Dual specificity tyrosine-phosphorylation-regulated kinase 2
- DCAF1 (DDB1 and CUL4 associated factor 1): DDB1- and CUL4-associated factor 1
- CEP78 (centrosomal protein 78): Centrosomal protein of 78 kDa
